Reaction: H2O + XXXG-beta-CNP <-> 2-Chloro-4-nitrophenol + XXXG (SABIO-RK)

Bacteroides ovatus: xyloglucan-specific endo-beta-1,4-glucanase (EC 3.2.1.151), BACOVA_02653 (A7LXT7). Source: A discrete genetic locus confers xyloglucan metabolism in select human gut Bacteroidetes (PMID 24463512).
  - XXXG-beta-CNP + H2O => XXXG + 2-Chloro-4-nitrophenol; rate law Michaelis-Menten; recombinant; pH 6, 37 °C; Km(XXXG-beta-CNP) 3.6e-05 ± 2.7e-06 M, concentration(XXXG-beta-CNP) 0 to 0.0005 M, kcat 10.5 ± 0.14 s^-1, kcat/Km(XXXG-beta-CNP) 2.917e+05 M^-1 s^-1, concentration(unknown compound) 2e-07 to 2e-06 M